Glucoselysine-6-phosphate
KEGG compound C20979

Properties:
- Formula: C12H25N2O10P
- Exact mass: 388.1247
- Mol weight: 388.31

Pathways:
- Phosphotransferase system (PTS) (map02060)

Cross-references:
- PubChem: 254741438
- ChEBI: 172917
